Our model depicting the role of the AIM2 inflammasome in maintaining intestinal homeostasis and how loss of Aim2 promotes dysbiosis and colitis
The AIM2 inflammasome is a central regulator of intestinal homeostasis through the IL-18/IL-22/STAT3 pathway. Rojo A Ratsimandresy, et al. Cell Mol Immunol. 2017 Jan;14(1):127-142. PMC5214942, Figure 8

Our model depicting the role of the AIM2 inflammasome in maintaining intestinal homeostasis and how loss of Aim2 promotes dysbiosis and colitis. AIM2 promotes IL-18 production in response to microbial DNA in IECs, which downregulates the expression of Il22bp and consequently enhances IL-22 activity in the colon. This is required for a balanced expression of antimicrobial peptides, including Reg3β and Reg3γ, to prevent dysbiosis. In addition, IL-18 is capable of positively regulating Reg3β and Reg3γ expression. Conversely, loss of Aim2 impairs IL-18 production, enhances IL-22BP and consequently impairs IL-22, and Reg3β and Reg3γ expression, resulting in dysbiosis and heightened susceptibility to colitis. During colitis, IL-18 production is enhanced, which downregulates IL-22BP expression and amplifies IL-22-mediated STAT3 activation to promote Reg3β and Reg3γ production. In turn, Reg3β and Reg3γ further promote and sustain STAT3 and Akt activation in a self-amplifying feed-forward loop, which promotes proliferation of crypt cells and intestinal repair. Loss of Aim2 dysregulates this signaling axis, resulting in improved proliferation and repair during the resolution of colitis, which may eventually lead to colorectal cancer.
